Organism: Homo sapiens
Source: PhosphoSitePlus regulatory sites

Modified sites with a known effect (2):
- K15 ubiquitylation: SVPGTYRkVVAARAP | domain PAF | process: DNA repair, altered | PMID 23000965
- K24 ubiquitylation: VAARAPRkVLGSSTS | domain PAF | process: DNA repair, altered | PMID 23000965

Protein: PCLAF (PCNA clamp associated factor)
Protein type: DNA repair, damage
UniProt: Q15004
